# BirA regulon

Organism: Shewanella sp ANA-3
Source: RegPrecise 3
Regulator type: Transcription factor
Regulation mode: repressor
Size: 5 genes in 2 operons
Method: comparative genomics reconstruction; positions are relative to the first gene's start codon

Regulated operons:
Operon bioB-bioF-bioC-bioD
  Site: TGGTAAACC-(15)-CGTTGACAG at -89 (score 7.8)
  bioB (Shewana3_2519): Biotin synthase (EC 2.8.1.6)
  bioF (Shewana3_2518): 8-amino-7-oxononanoate synthase (EC 2.3.1.47)
  bioC (Shewana3_2517): Biotin synthesis protein bioC
  bioD (Shewana3_2516): Dethiobiotin synthetase (EC 6.3.3.3)
Operon bioA
  Site: CTGTCAACG-(15)-GGTTTACCA at -66 (score 7.8)
  bioA (Shewana3_2520): Adenosylmethionine-8-amino-7-oxononanoate aminotransferase (EC 2.6.1.62)

Biological process: Biotin biosynthesis
Effector: Biotin
Regulator family: BirA
Regulator locus tag: Shewana3_0183
Regulog: BirA - Shewanellaceae
